Ortholog: uncharacterized protein
KEGG ortholog K06913

Functional classification:
  KEGG Orthology (KO) > Not Included in Pathway or Brite > Poorly characterized > Function unknown

Cross-references:
  COG: COG2232
